Lipopolysaccharide biosynthesis in Acidobacterium capsulatum (strain ATCC 51196 / DSM 11244 / BCRC 80197 / JCM 7670 / NBRC 15755 / NCIMB 13165 / 161)

Class: Bacterial outer membrane biogenesis

Member: 3-deoxy-manno-octulosonate cytidylyltransferase, gene kdsB (ACP_2812), UniProt C1F3B8, EC 2.7.7.38
  3-deoxy-alpha-D-manno-oct-2-ulosonate + CTP = CMP-3-deoxy-beta-D-manno-octulosonate + diphosphate [RHEA:23448]
  Location: Cytoplasm
  Function: Activates KDO (a required 8-carbon sugar) for incorporation into bacterial lipopolysaccharide in Gram-negative bacteria.
  Evidence for the pathway: by sequence model
